MNXR106227: Resistance-Nodulation-Cell Division (RND)

Reaction: hydrogencarbonate [side 1] + prostaglandin F1alpha [side 2] + glutathione [side 1] = hydrogencarbonate [side 2] + prostaglandin F1alpha [side 1] + glutathione [side 2]
Mass and charge balanced. Transport between compartments.
Compounds:
- hydrogencarbonate (MNXM1094693; chebi:17544), CHO3, charge -1, SMILES [H]OC(=O)[O-]
- prostaglandin F1alpha (MNXM1104805; chebi:28852), C20H36O5, charge 0, SMILES CCCCC[C@H](O)/C=C/[C@@H]1[C@@H](CCCCCCC(=O)O)[C@@H](O)C[C@H]1O
- glutathione (MNXM490899; chebi:57925), C10H16N3O6S, charge -1, SMILES [NH3+][C@@H](CCC(=O)N[C@@H](CS)C(=O)NCC(=O)[O-])C(=O)[O-]
EC numbers: 2.A.60.1.2

The same reaction in each source database:
- BiGG r2330 (Resistance-Nodulation-Cell Division (RND)): Reduced glutathione [extracellular] + Bicarbonate [extracellular] + Prostaglandin-f1alpha [cytosol] = Reduced glutathione [cytosol] + Bicarbonate [cytosol] + Prostaglandin-f1alpha [extracellular]
- VMH r2330: Bicarbonate [cytosol] + Reduced glutathione [cytosol] + prostaglandin-f1alpha [extracellular] => Bicarbonate [extracellular] + Reduced glutathione [extracellular] + prostaglandin-f1alpha [cytosol]
